Organism: Escherichia coli K-12 MG1655
Source: EcoCyc 27.1

Steps:
1. formate [out] + 2 H+ [in] + a menaquinone => H+ [out] + CO2 [out] + a menaquinol (EC 1.17.5.3; location: inner membrane (sensu Gram-negative Bacteria))
   enzyme: formate dehydrogenase N, encoded by fdnI (b1476) + fdnH (b1475) + fdnG (b1474); cofactors: heme b, [4Fe-4S] iron-sulfur cluster, bis(guanylyl molybdopterin cofactor); inhibited by p-hydroxymercuribenzoate, iodoacetamide, hydrogen cyanide, azide, oxygen; evidence: experimental, PMID 1099093
   enzyme: formate dehydrogenase, encoded by fdoI (b3892) + fdoH (b3893) + fdoG (b3894); cofactors: heme b, [4Fe-4S] iron-sulfur cluster, bis(guanylyl molybdopterin cofactor); evidence: experimental, PMID 1504073, 1650339
2. trimethylamine N-oxide [out] + H+ [out] + a menaquinol => a menaquinone + H2O [out] + trimethylamine [out] (EC 1.7.2.3; location: inner membrane (sensu Gram-negative Bacteria))
   enzyme: menaquinol:trimethylamine N-oxide oxidoreductase, encoded by torA (b0997) + torC (b0996); cofactors: bis(guanylyl molybdopterin cofactor), heme c; activated by Fe3+; inhibited by Cu2+, urea, potassium cyanide, EGTA, Na+, p-chloromercuribenzoate; evidence: computational, experimental, PMID 8022286, 11056172

Genes (8): fdnI, fdnH, fdnG, fdoI, fdoH, fdoG, torA, torC

Pathway name: formate to trimethylamine N-oxide electron transfer

Identifier: PWY0-1355
Pathway class: Anaerobic Respiration; Electron Transfer
Evidence: experimental
References: PMID 7000002, 9274019

Summary:
In the anaerobic respiratory chain formed by formate dehydrogenase and trimethylamine N-oxide (TMAO) reductase the transfer of electrons from formate to TMAO is coupled to the generation of a proton-motive force across the cytoplasmic membrane [PMID 7000002, 9274019].

TMAO reductase does not contribute to proton potential (see review by [PMID 18930017]); formate dehydrogenase N contributes to the generation of proton potential (H+/e- = 1) by means of a redox loop mechanism [PMID 11884747]. Menaquinone (shown here) or demethylmenaquinone serves as the redox mediator during anaerobic respiration with TMAO [PMID 2204318, 1444716]. Electrons are channeled from the membrane quinone pool to periplasmic TMAO reductase TorA, via a membrane-associated c-type cytochrome TorC. TorC interacts transiently with TorA (see [PMID 17964535] although they are depicted as a complex for the purpose of this pathway.

E. coli K-12 contains two respiratory formate dehydrogenases. Formate dehydrogenase N is induced by anaerobiosis and the presence of nitrate [PMID 12923080, 2168848]. Formate dehydrogenase O (FdhO) is expressed aerobically and may be important during aerobic to anaerobic transition [PMID 8522521]. 

TorA is an inducible TMAO reductase expressed under both anaerobic and aerobic conditions [PMID 17850256]. E. coli K-12 contains a second TMAO reductase encoded by torZ; TorZ has low constitutive expression and is not induced by TMAO or dimethyl sulfoxide [PMID 11004177].The DMSO reductase, DmsABC, is also able to reduce TMAO. 

Many early studies on anaerobic TMAO respiration were done using E. coli K-10 [PMID 7031034, 393699].

Reviews: [PMID 3904597, 16221580]
